Cytochrome c-type biogenesis protein CcmH (ccmH, b2194, UniProt P0ABM9)

Organism: Escherichia coli K-12 MG1655
General function: cytochrome complex assembly
Specific function: May be required for the biogenesis of c-type cytochromes. Possible subunit of a heme lyase.

Gene Ontology
Function: cytochrome complex assembly; integral component of membrane; metal ion binding; plasma membrane